MNXR120520: reaction in the MetaNetX namespace

Reaction: O-[S-(3,5,7,9,11,13-hexaoxotetradecanoyl)pantetheine-4'-phosphoryl]serine residue = a 2,4-dihydroxy 6-(2,4,6-trioxoheptyl)benzoyl-[acp] + H2O
Mass and charge balanced.
Compounds:
- O-[S-(3,5,7,9,11,13-hexaoxotetradecanoyl)pantetheine-4'-phosphoryl]serine residue (MNXM163665; chebi:142800), C28H39N3O15PS*2, charge -1, SMILES [*]N[C@@H](COP(=O)([O-])OCC(C)(C)[C@@H](O)C(=O)NCCC(=O)NCCSC(=O)CC(=O)CC(=O)CC(=O)CC(=O)CC(=O)CC(C)=O)C([*])=O
- a 2,4-dihydroxy 6-(2,4,6-trioxoheptyl)benzoyl-[acp] (MNXM164083; metacycM:CPD-18265), C28H37N3O14PS*2, charge -1, SMILES [*]N[C@@H](COP(=O)([O-])OCC(C)(C)[C@@H](O)C(=O)NCCC(=O)NCCSC(=O)C1=C(CC(=O)CC(=O)CC(C)=O)C=C(O)C=C1O)C([*])=O
- H2O (WATER; mnx:WATER), H2O, charge 0, SMILES [H]O[H]
EC numbers: 2.3.1

The same reaction in each source database:
- MetaCyc RXN-16942: a 3,5,7,9,11,13-hexaoxotetradecanoyl-[acp] => a 2,4-dihydroxy 6-(2,4,6-trioxoheptyl)benzoyl-[acp] + H2O
